Curated chemical-gene interactions, Comparative Toxicogenomics Database
Organism: Mus musculus

Effects on cell and tissue processes:
- [[Polyethylenes results in increased abundance of Microplastics] which affects bile acid metabolic process] which results in decreased abundance of the compound, in Feces (PMID 40042913)
- [procymidone affects bile acid metabolic process] which results in decreased abundance of the compound, in Serum (PMID 36764477)
- [Methamphetamine results in decreased regulation of bile acid metabolic process] which results in decreased abundance of the compound, in Cecum (PMID 35688268)
- [obeticholic acid results in decreased regulation of bile acid metabolic process] which results in decreased abundance of the compound, in Cecum (PMID 35688268)

Compound: norcholic acid (MeSH C036933)
